ankyrin repeat, SAM and basic leucine zipper domain-containing protein 1
KEGG ortholog K18410
Symbol: ASZ1, GASZ

Functional classification
  KEGG Orthology (KO) > Brite Hierarchies > Protein families: genetic information processing > Chromosome and associated proteins
  Chromosome and associated proteins > Eukaryotic type > Gene silencing > piRNA pathway

Genes in model organisms
  Homo sapiens (human): ASZ1
  Mus musculus (house mouse): Asz1
  Drosophila melanogaster (fruit fly): Gasz
  Rattus norvegicus (rat): Asz1
  Danio rerio (zebrafish): asz1

References
  Ma L et al. GASZ is essential for male meiosis and suppression of retrotransposon expression in the male germline. PLoS Genet 5:e1000635 (2009) doi:10.1371/journal.pgen.1000635
